The H2:Heterodisulfide Oxidoreductase (HHO) Family (TC 3.D.7)
============================================================

Transporter Classification Database family. Class 3: Primary Active Transporters; subclass 3.D: Oxidoreduction-driven transporters. Superfamily: Iron-Sulfur Protein (ISP) Superfamily. 13 transport systems.

3.D.7.1.1  H2:heterodisulfide oxidoreductase, HHO. Two protons are consumed in the cytoplasm while two protons are released in the periplasm, contributing to the pmf (Simon et al., 2008; Welte and Deppenmeier 2013). The HdrD/E-type heterodisulfide reductase probably can function independently of the other subunits.
  Example: HHO of Methanosarcina mazei Göl VhoA: (CAA58114) VhoG: (CAA58113) VhoC: (CAA58115) HdrD: (gbY09870) HdrE: (gbY09870) [Methanogenic archaea]
  Substrates: hydron
  Proteins: hdrE (P96796) - Dihydromethanophenazine:CoB--CoM heterodisulfide reductase subunit E - Methanosarcina barkeri (strain Fusaro / DSM 804) - 5 TMS - Cell membrane / Multi-pass membrane protein; hdrD (P96797) - Dihydromethanophenazine:CoB--CoM heterodisulfide reductase subunit D - Methanosarcina barkeri (strain Fusaro / DSM 804) - Secreted; vhoG (Q50248) - F420 non-reducing hydrogenase I small subunit - Methanosarcina mazei (strain ATCC BAA-159 / DSM 3647 / Goe1 / Go1 / JCM 11833 / OCM 88) (Methanosarcina frisia) - Cell membrane / Multi-pass membrane protein; vhoA (Q50249) - F420 non-reducing hydrogenase I large subunit - Methanosarcina mazei (strain ATCC BAA-159 / DSM 3647 / Goe1 / Go1 / JCM 11833 / OCM 88) (Methanosarcina frisia) - Cell membrane / Multi-pass membrane protein; vhoC (Q50250) - F420 non-reducing hydrogenase I cytochrome subunit - Methanosarcina mazei (strain ATCC BAA-159 / DSM 3647 / Goe1 / Go1 / JCM 11833 / OCM 88) (Methanosarcina frisia) - 6 TMS - Cell membrane / Multi-pass membrane protein
  PMIDs: 9063468, 16980466, 8174566, 7851393, 12125824
  Pfam: PF02754, PF02665, PF01058, PF00374

3.D.7.1.2  Putative heterodisulfide oxidoreductase, HdrDE (Pires et al. 2003). HdrD, 423 aas and 1 TMS; HdrE, 394 aas and 6 TMSs.
  Example: HdrDE of Desulfovibrio desulfuricans
  Substrates: electron
  Proteins: WP_022659693 - WP_022659693.1 hypothetical protein - Desulfovibrio desulfuricans - 1 TMS; WP_015939130 - WP_015939130.1 heterodisulfide reductase subunit E - Desulfovibrio desulfuricans - 6 TMS

3.D.7.1.3  Putative heterodisulfide reductase, HdrDE (Pires et al. 2003). HdrD, 663 aas and 6 TMSs; HdrE, 392 aas and 6 TMSs.
  Example: HdrDE of Chlorobium phaeobacteroides
  Substrates: electron
  Proteins: WP_011746282 - WP_011746282.1 electron transporter - Chlorobium phaeobacteroides - 6 TMS; WP_012475229 - WP_012475229.1 heterodisulfide reductase - Chlorobium phaeobacteroides - 6 TMS

3.D.7.1.4  Cytoplasmic adenylylsulfate reductase, ApsAB, with its associated electron transfer protein complex, QmoABC which may take electrons from a periplasmic electron donor or from the membrane quinone pool (Zane et al. 2010; Bertran et al. 2018).
  Example: ApsAB/QmoABC of Desulfovibrio vulgaris
  Proteins: ABM29151 - ABM29151.1 putative adenylylsulfate reductase-associated electron transfer protein QmoA - Desulfovibrio vulgaris DP4; ABM29150 - ABM29150.1 putative adenylylsulfate reductase-associated electron transfer protein QmoB - Desulfovibrio vulgaris DP4; ABM29149 - ABM29149.1 putative adenylylsulfate reductase-associated electron transfer protein QmoC - Desulfovibrio vulgaris DP4 - 6 TMS; CAA93322 - CAA93322.1 adenylyl-sulphate reductase alfa-subunit - Desulfovibrio vulgaris str. Hildenborough; CAA93321 - CAA93321.1 adenylylsulphate reductase beta-subunit - Desulfovibrio vulgaris str. Hildenborough

3.D.7.1.5  CoB--CoM heterodisulfide reductase with 4 different proteins subunits plus two probable auxillary proteins: OLS30722 - OLS30727.
  Example: CoB--CoM heterodisulfide reductase of Candidatus Thorarchaeota archaeon AB_25
  Proteins: OLS30722 - OLS30722.1 CoB--CoM heterodisulfide reductase iron-sulfur subunit A - Candidatus Thorarchaeota archaeon AB_25; OLS30723 - OLS30723.1 Heterodisulfide reductase subunit C-like protein - Candidatus Thorarchaeota archaeon AB_25; OLS30724 - OLS30724.1 CoB--CoM heterodisulfide reductase subunit B - Candidatus Thorarchaeota archaeon AB_25; OLS30725 - OLS30725.1 CoB--CoM heterodisulfide reductase iron-sulfur subunit A - Candidatus Thorarchaeota archaeon AB_25; OLS30726 - OLS30726.1 Molybdenum cofactor guanylyltransferase - Candidatus Thorarchaeota archaeon AB_25; OLS30727 - OLS30727.1 Hydrogenase expression/formation protein HypD - Candidatus Thorarchaeota archaeon AB_25

3.D.7.1.6  Putative cytoplasmic adenylylsulfate reductase, ApsAB, with its associated electron transfer protein complex, QmoABC which may take electrons from a periplasmic electron donor or from the membrane quinone pool and transfer them to ApsAB (Zane et al. 2010; Bertran et al. 2018).
  Example: ApsAB/QmoABC of Desulfococcus multivorans
  Proteins: AOY59912 - AOY59912.1 QmoC: quinone interacting membrane bound oxidoreductase, subunit C - Desulfococcus multivorans - 7 TMS; AOY59913 - AOY59913.1 QmoB: quinone interacting membrane bound oxidoreductase, subunit B - Desulfococcus multivorans; AOY59914 - AOY59914.1 QmoA: predicted quinone interacting membrane bound oxidoreductase, subunit A - Desulfococcus multivorans; AOY59915 - AOY59915.1 AprA: adenylylsulfate reductase, subunit alpha - Desulfococcus multivorans; AOY59916 - AOY59916.1 AprB: adenylylsulfate reductase, subunit beta - Desulfococcus multivorans - 1 TMS; AOY59917 - AOY59917.1 conserved uncharacterized protein UPF0153, associated to qmo complex - Desulfococcus multivorans

3.D.7.1.7  The Hdr or Vho complex with 5 constituent proteins, HdrA - E: Dihydromethanophenazine:CoB--CoM heterodisulfide reductase (Mand and Metcalf 2019).
  Example: HdrA, 793 aas, Q8Q0T0 HdrB, 300 aas, Q8PY83 HdrC, 161 aas, Q8PY84 HdrD, 409 aas, Q8PVW3 HdrE, 259 aas, Q8PDW4
  Substrates: CoM-S-S-CoB, dihydromethanophenazine
  Proteins: hdrA (Q8Q0T0) - Ferredoxin:CoB-CoM heterodisulfide reductase subunit A - Methanosarcina mazei (strain ATCC BAA-159 / DSM 3647 / Goe1 / Go1 / JCM 11833 / OCM 88) (Methanosarcina frisia); hdrB (Q8PY83) - Ferredoxin:CoB-CoM heterodisulfide reductase subunit B - Methanosarcina mazei (strain ATCC BAA-159 / DSM 3647 / Goe1 / Go1 / JCM 11833 / OCM 88) (Methanosarcina frisia) - Cytoplasm; hdrC (Q8PY84) - Ferredoxin:CoB-CoM heterodisulfide reductase subunit C - Methanosarcina mazei (strain ATCC BAA-159 / DSM 3647 / Goe1 / Go1 / JCM 11833 / OCM 88) (Methanosarcina frisia) - Cytoplasm; hdrD (Q8PVW3) - Dihydromethanophenazine:CoB--CoM heterodisulfide reductase subunit D - Methanosarcina mazei (strain ATCC BAA-159 / DSM 3647 / Goe1 / Go1 / JCM 11833 / OCM 88) (Methanosarcina frisia) - Cell membrane; hdrE (Q8PVW4) - Dihydromethanophenazine:CoB--CoM heterodisulfide reductase subunit E - Methanosarcina mazei (strain ATCC BAA-159 / DSM 3647 / Goe1 / Go1 / JCM 11833 / OCM 88) (Methanosarcina frisia) - 5 TMS - Cell membrane / Multi-pass membrane protein

3.D.7.1.8  The H2-methylene THF reductase electron transfer chain. Only the following constituents were found in the NCBI protein database: (1) CoB-CoM heterodisulfide reductase and its iron-sulfur subunit: subunit A2 and subunit B, and the 5,10-methylene THF reductase (NADPH) with acc#s SCM80793.1, SCM80794.1 and SSCM80790.1.
  Example: H2-methylene THF reductase electron transfer chain of uncultured Sporomusa sp.
  Substrates: dihydrogen, electron
  Proteins: SCM80793.1 - CoB--CoM heterodisulfide reductase iron-sulfur subunit A 2 - uncultured Sporomusa sp.; SCM80794.1 - CoB--CoM heterodisulfide reductase subunit B - uncultured Sporomusa sp.; SCM80790.1 - Methylenetetrahydrofolate reductase - uncultured Sporomusa sp.

3.D.7.2.1  Membrane-bound H2 oxidizing hydrogenase, HydAB (Guiral et al., 2005). HydC has not been identified, but adjacent to hydB is an open reading frame (ORF; AAC07057; 226aas) showing similarity to cytochromes that could be HydC.
  Example: HydAB of Aquifex aeolicus HydA (large subunit; 564 aas) (AAC07046) HydB (small subunit; 349 aas) (AAC07047) [Bacteria]
  Substrates: hydron
  Proteins: O67092 - HydA aka MbhL2 - Aquifex aeolicus - Membrane / Multi-pass membrane protein; O67095 - HydB aka MbhS2 - Aquifex aeolicus - 2 TMS - Membrane / Multi-pass membrane protein
  PMIDs: 9537320
  Pfam: PF00374, PF01058

3.D.7.2.2  Membrane-bound Ni/Fe-hydrogenase complex, HydABC (Simon et al., 2008). HydC (P31875) resembles 5.A.3.5.1 (e-6), 5.A.3.2.1 (e-5), and 3.D.7.1.1 (e-4). Two protons are consumed in the cytoplasm while two protons are released in the periplasm, contributing to the pmf (Simon et al., 2008).
  Example: HydABC of Wolinella succinogenes HydA (P31884) HydB (P31883) HydC (P31875) [Bacteria]
  Substrates: hydron
  Proteins: hydC (P31875) - Quinone-reactive Ni/Fe-hydrogenase B-type cytochrome subunit - Wolinella succinogenes (strain ATCC 29543 / DSM 1740 / CCUG 13145 / JCM 31913 / LMG 7466 / NCTC 11488 / FDC 602W) (Vibrio succinogenes) - 5 TMS - Cell membrane / Multi-pass membrane protein; hydB (P31883) - Quinone-reactive Ni/Fe-hydrogenase large chain - Wolinella succinogenes (strain ATCC 29543 / DSM 1740 / CCUG 13145 / JCM 31913 / LMG 7466 / NCTC 11488 / FDC 602W) (Vibrio succinogenes) - Cell membrane / Peripheral membrane protein; hydA (P31884) - Quinone-reactive Ni/Fe-hydrogenase small chain - Wolinella succinogenes (strain ATCC 29543 / DSM 1740 / CCUG 13145 / JCM 31913 / LMG 7466 / NCTC 11488 / FDC 602W) (Vibrio succinogenes) - 4 TMS - Cell membrane / Peripheral membrane protein
  PMIDs: 1587288, 8319698, 14500908
  Pfam: PF01058, PF00374, PF00033

3.D.7.2.3  Hydrogenase HyaABCDEF, important for H2 oxidation during fermentation (Zbell and Maier 2009).
  Example: HyaABCDEF of Salmonella enterica suspecies enterica serovar Typhimurium HyaA (367 aas, 4 TMSs) HyaB (600 aas, 0 TMSs) HyaC (347 aas, 4 TMSs) HyaD (198 aas, 0 TMSs) HyaE (134 aas, 0 TMSs) HyaF (353 aas, 0 TMSs) [Proteobacteria]
  Substrates: hydron
  Proteins: T2K7C6 - Hydrogenase-1 small subunit - Salmonella enterica subsp. enterica serovar Typhimurium str. DT104 - 4 TMS; T2K6Q3 - Ni/Fe-hydrogenase 1 b-type cytochrome subunit HyaC2 - Salmonella enterica subsp. enterica serovar Typhimurium str. DT104 - 4 TMS; T2K766 - Hydrogenase-1 operon protein HyaD - Salmonella enterica subsp. enterica serovar Typhimurium str. DT104; T2K646 - Hydrogenase-1 operon protein HyaE - Salmonella enterica subsp. enterica serovar Typhimurium str. DT104; T2K7M7 - Hydrogenase-1 operon protein HyaF2 - Salmonella enterica subsp. enterica serovar Typhimurium str. DT104; T2K7N8 - Uptake hydrogenase-1 large subunit - Salmonella enterica subsp. enterica serovar Typhimurium str. DT104

3.D.7.2.4  F420-non reducing hydrogenase subunits A, D and G of 472, 141, and 308 aas, respectively, with 0, 0 and 3-5 TMSs, respectively. It is a [NiFe] hydrogenase and part of a complex that provides reducing equivalents for heterodisulfide reductase (Stojanowic et al. 2003). Also called HdrABC. This system is also found in Archeoglobus profundus DSM5631 (acc#s P84625, P84624, P84627) and Candidatus Prometheoarchaeum syntrophicum strain MK-D1 (Imachi et al. 2020).
  Example: MvhADG of Methanothermobacter marburgensis
  Proteins: mvhA (P60227) - F420-non-reducing hydrogenase subunit A - Methanothermobacter marburgensis (strain ATCC BAA-927 / DSM 2133 / JCM 14651 / NBRC 100331 / OCM 82 / Marburg) (Methanobacterium thermoautotrophicum); mvhD (P60238) - F420-non-reducing hydrogenase iron-sulfur subunit D - Methanothermobacter marburgensis (strain ATCC BAA-927 / DSM 2133 / JCM 14651 / NBRC 100331 / OCM 82 / Marburg) (Methanobacterium thermoautotrophicum); mvhG (P60239) - F420-non-reducing hydrogenase subunit G - Methanothermobacter marburgensis (strain ATCC BAA-927 / DSM 2133 / JCM 14651 / NBRC 100331 / OCM 82 / Marburg) (Methanobacterium thermoautotrophicum) - 3 TMS

3.D.7.2.5  Hydrogenase-2, HybABCDEFG including the subunits of the hydrogenase as well as three maturation proteins (HybD, HybF and HybG).
  Example: HybABCDEFG of E. coli
  Substrates: hydron, dihydrogen
  Proteins: hybA (P0AAJ8) - Hydrogenase-2 operon protein HybA - Escherichia coli (strain K12) - 1 TMS - Periplasm; hybB (P37180) - Probable Ni/Fe-hydrogenase 2 b-type cytochrome subunit - Escherichia coli (strain K12) - 10 TMS - Cell inner membrane / Multi-pass membrane protein; hybC (P0ACE0) - Hydrogenase-2 large chain - Escherichia coli (strain K12); hybD (P37182) - Hydrogenase 2 maturation protease - Escherichia coli (strain K12); hybO (P69741) - Hydrogenase-2 small chain - Escherichia coli (strain K12) - 1 TMS - Cell membrane / Peripheral membrane protein / Periplasmic side; P0 - C550 aka CycA - Paracoccus denitrificans; hybF (P0A703) - Hydrogenase maturation factor HybF - Escherichia coli (strain K12); hybG (P0AAM7) - Hydrogenase maturation factor HybG - Escherichia coli (strain K12)